Pathway: peptidyl-diphthamide biosynthesis
Organism: Mycosarcoma maydis (Corn smut fungus) (Ustilago maydis)

Class: Protein modification

Member: NADH-cytochrome b5 reductase 1, gene CBR1, UniProt Q4PGW7, EC 1.6.2.2
  2 Fe(III)-[cytochrome b5] + NADH = 2 Fe(II)-[cytochrome b5] + NAD(+) + H(+) [RHEA:46680]
  2 Fe(3+)-[Dph3] + NADH => 2 Fe(2+)-[Dph3] + NAD(+) + H(+) [RHEA:71231]
  Cofactors: FAD
  Location: Mitochondrion outer membrane; Single-pass membrane protein
  Function: NADH-dependent reductase for DPH3 and cytochrome b5. Required for the first step of diphthamide biosynthesis, a post-translational modification of histidine which occurs in elongation factor 2. DPH1 and DPH2 transfer a 3-amino-3-carboxypropyl (ACP) group from S-adenosyl-L-methionine (SAM) to a histidine residue, the reaction is assisted by a reduction system comprising DPH3 and a NADH-dependent reductase, predominantly CBR1. By reducing DPH3, also involved in the formation of the tRNA wobble base modification mcm5s 2U (5-methoxycarbonylmethyl-2-thiouridine), mediated by the elongator complex. The cytochrome b5/NADH cytochrome b5 reductase electron transfer system supports the catalytic activity of several sterol biosynthetic enzymes.
  Evidence for the pathway: by similarity
Member: 2-(3-amino-3-carboxypropyl)histidine synthase subunit 1, gene DPH1, UniProt Q4PA25, EC 2.5.1.108
  L-histidyl-[translation elongation factor 2] + S-adenosyl-L-methionine = 2-[(3S)-amino-3-carboxypropyl]-L-histidyl-[translation elongation factor 2] + S-methyl-5'-thioadenosine + H(+) [RHEA:36783]
  Cofactors: [4Fe-4S] cluster
  Location: Cytoplasm
Member: Diphthamide biosynthesis protein 3, gene DPH3, UniProt Q4P8G2
  [3Fe-4S](1+)-[protein] + Fe(2+)-[Dph3] = [3Fe-4S](0)-[protein] + Fe(3+)-[Dph3] [RHEA:71235]
  2 [3Fe-4S](0)-[protein] + 2 Fe(2+)-[Dph3] + NADH = 2 [4Fe-4S](1+)-[protein] + 2 [Dph3] + NAD(+) + H(+) [RHEA:71239]
  Cofactors: Fe(2+)
  Location: Cytoplasm. Nucleus
  Function: Required for the first step of diphthamide biosynthesis, a post-translational modification of histidine which occurs in elongation factor 2. DPH1 and DPH2 transfer a 3-amino-3-carboxypropyl (ACP) group from S-adenosyl-L-methionine (SAM) to a histidine residue, the reaction is assisted by a reduction system comprising KTI11/DPH3 and a NADH-dependent reductase, predominantly CBR1. Acts as an electron donor to reduce the Fe-S cluster in DPH1-DPH2 keeping the [4Fe-4S] clusters in the active and reduced state. Restores iron to DPH1-DPH2 iron-sulfur clusters which have degraded from [4Fe-4S] to [3Fe-4S] by donating an iron atom to reform [4Fe-4S] clusters, in a manner dependent on the presence of elongation factor 2 and SAM. Associates with the elongator complex and is required for tRNA Wobble base modifications mediated by the elongator complex. The elongator complex is required for multiple tRNA modifications, including mcm5U (5-methoxycarbonylmethyl uridine), mcm5s 2U (5-methoxycarbonylmethyl-2-thiouridine), and ncm5U (5-carbamoylmethyl uridine).
  Evidence for the pathway: by similarity
